Organism: Thermosipho melanesiensis BI429
Source: RegPrecise 3
Regulator type: RNA regulatory element
Size: 1 genes in 1 operons
Method: comparative genomics reconstruction; positions are relative to the first gene's start codon

Regulated operons:
Operon trpB
  Element: AAAGGTTTGGTGGTG... at -127 (score 19)
  trpB (Tmel_0725): Tryptophan synthase beta chain like (EC 4.2.1.20)

Regulon: Trp_leader regulon
Biological process: Tryptophan biosynthesis
Regulator family: RF00513
Regulog: Trp_leader - Thermotogales
